Category: Archaeal Rpo3/eukaryotic RPB3 RNA polymerase subunit
Organism: Homo sapiens
Source: UniProt family, family

Members (2):
- POLR1C, POLR2C